Organism: Clostridium perfringens (strain ATCC 13124 / DSM 756 / JCM 1290 / NCIMB 6125 / NCTC 8237 / Type A)

Member: Ethanolamine ammonia-lyase small subunit, gene eutC (CPF_0892), UniProt Q0TSP9, EC 4.3.1.7
  ethanolamine = acetaldehyde + NH4(+) [RHEA:15313]
  Cofactors: adenosylcob(III)alamin
  Location: Bacterial microcompartment
  Function: Catalyzes the deamination of various vicinal amino-alcohols to oxo compounds. Allows this organism to utilize ethanolamine as the sole source of nitrogen and carbon in the presence of external vitamin B12.
  Evidence for the pathway: by sequence model

Pathway: ethanolamine degradation (amine and polyamine degradation) in Clostridium perfringens (strain ATCC 13124 / DSM 756 / JCM 1290 / NCIMB 6125 / NCTC 8237 / Type A).
